Pathway: protoporphyrin-IX biosynthesis
Organism: Cutibacterium acnes (strain DSM 16379 / KPA171202) (Propionibacterium acnes)

Class: Porphyrin-containing compound metabolism

Sub-pathway: 5-aminolevulinate from L-glutamyl-tRNA(Glu)
Step 1 of 2: Glutamyl-tRNA reductase, gene hemA (PPA0307), UniProt Q6AB02, EC 1.2.1.70
  (S)-4-amino-5-oxopentanoate + tRNA(Glu) + NADP(+) = L-glutamyl-tRNA(Glu) + NADPH + H(+) [RHEA:12344]
  Function: Catalyzes the NADPH-dependent reduction of glutamyl-tRNA(Glu) to glutamate 1-semialdehyde (GSA).
  Evidence for the pathway: by sequence model
Step 2 of 2: Glutamate-1-semialdehyde 2,1-aminomutase, gene hemL (PPA0301), UniProt Q6AB08, EC 5.4.3.8
  (S)-4-amino-5-oxopentanoate = 5-aminolevulinate [RHEA:14265]
  Cofactors: pyridoxal 5'-phosphate
  Location: Cytoplasm
  Evidence for the pathway: by sequence model

Sub-pathway: coproporphyrinogen-III from 5-aminolevulinate
Step 2 of 4: Porphobilinogen deaminase, gene hemC (PPA0304), UniProt Q6AB05, EC 2.5.1.61
  4 porphobilinogen + H2O = hydroxymethylbilane + 4 NH4(+) [RHEA:13185]
  Cofactors: dipyrromethane
  Evidence for the pathway: by sequence model
